Pathway figure: Stachybotrys chartarum—A Hidden Treasure: Secondary Metabolites, Bioactivities, and Biotechnological Relevance
Paper: PMC9144806
